16alpha-Hydroxydehydroepiandrosterone (cpd03059) in ModelSEED biochemistry

formula C19H28O3, charge 0, mass 304.0; SMILES C[C@]12CC[C@H](O)CC1=CC[C@@H]1[C@@H]2CC[C@]2(C)C(=O)[C@H](O)C[C@@H]12; InChIKey QQIVKFZWLZJXJT-DNKQKWOHSA-N

Synonyms: 16alpha-Hydroxydehydroisoandrosterone; 3beta,16alpha-dihydroxy-androst-5-en-17-one; 3beta,16alpha-dihydroxyandrost-5-en-17-one; 5-Androstene-3beta,16alpha-diol-17-one

KEGG C05139; ChEBI 27771

Formed in:
- NADPH + O2 + H+ + DHA => H2O + NADP + 16alpha-Hydroxydehydroepiandrosterone (rxn02448, EC 1.14.14.1)
- NADH + H+ + 4-Androsten-16alpha-ol-3,17-dione <=> NAD + 16alpha-Hydroxydehydroepiandrosterone (rxn03198, EC 1.1.1.145, 5.3.3.1)
- NADPH + H+ + 4-Androsten-16alpha-ol-3,17-dione <=> NADP + 16alpha-Hydroxydehydroepiandrosterone (rxn03199, EC 1.1.1.145, 5.3.3.1)
- O2 + DHA + reduced [NADPH--hemoprotein reductase] <=> H2O + H+ + 16alpha-Hydroxydehydroepiandrosterone + oxidized [NADPH--hemoprotein reductase] (rxn52423)
- O2 + 16alpha,17alpha-dihydroxypregnenolone + reduced [NADPH--hemoprotein reductase] <=> H2O + Acetate + 2 H+ + 16alpha-Hydroxydehydroepiandrosterone + oxidized [NADPH--hemoprotein reductase] (rxn53451)